Organism: Neisseria gonorrhoeae (strain ATCC 700825 / FA 1090)

Sub-pathway: (R)-lactate from methylglyoxal
Step 2 of 2: Hydroxyacylglutathione hydrolase, gene gloB (NGO_1187), UniProt Q5F7J0, EC 3.1.2.6
  an S-(2-hydroxyacyl)glutathione + H2O = a 2-hydroxy carboxylate + glutathione + H(+) [RHEA:21864]
  Cofactors: Zn(2+)
  Function: Thiolesterase that catalyzes the hydrolysis of S-D-lactoyl-glutathione to form glutathione and D-lactic acid.
  Evidence for the pathway: by sequence model

Pathway: methylglyoxal degradation (secondary metabolite metabolism) in Neisseria gonorrhoeae (strain ATCC 700825 / FA 1090).
